Organism: Homo sapiens
Source: Almen2009, functional category of intercellular communication
Parent category: ion channel

Members (61):
CHRNA1, CHRNA10, CHRNA2, CHRNA3, CHRNA4, CHRNA5, CHRNA6, CHRNA9, CHRNB1, CHRNB2, CHRNB3, CHRNB4, CHRND, CHRNE, CHRNG, GABRA1, GABRA2, GABRA3, GABRA4, GABRA5, GABRA6, GABRB1, GABRB2, GABRD, GABRE, GABRG2, GABRG3, GABRP, GABRQ, GABRR1, GABRR2, GLRA1, GLRA2, GLRA3, GLRB, GRIA1, GRIA2, GRIA3, GRIA4, GRID1, GRID2, GRIK2, GRIK3, GRIK4, GRIK5, GRIN1, GRIN2A, GRIN2B, GRIN2D, GRIN3B
HTR3A, HTR3B, HTR3C, HTR3D, P2RX1, P2RX2, P2RX3, P2RX4, P2RX5, P2RX7, ZACN

Category: ligand gated